Participants:
- benzaldehyde: CHEBI:17169; formula C7H6O, charge 0; SMILES O=Cc1ccccc1
- O2 [dioxygen]: CHEBI:15379; formula O2, charge 0; SMILES O=O
- H2O [water]: CHEBI:15377; formula H2O, charge 0; SMILES O
- benzoate: CHEBI:16150; formula C7H5O2, charge -1; SMILES O=C([O-])c1ccccc1
- H2O2 [hydrogen peroxide]: CHEBI:16240; formula H2O2, charge 0; SMILES OO
- H(+) [hydron]: CHEBI:15378; formula H, charge 1; SMILES [H+]
Reaction SMILES (left to right): [H]C(=O)C1=CC=CC=C1.O=O.[H]O[H]>>O=C([O-])C1=CC=CC=C1.[H]OO[H].[H+]
Status: approved, chemically balanced.

Enzymes curated in Swiss-Prot (14 proteins, 8 organisms):
- Arabidopsis thaliana (Mouse-ear cress): AAO4, Aldehyde oxidase 4 (Q7G191; experimental; PMID:19297586, PMID:28188272)
- Homo sapiens (Human): AOX1, Aldehyde oxidase (Q06278; physiological direction left-to-right; experimental; PMID:22279051, PMID:26842593)
- Mus musculus (Mouse): Aox3, Aldehyde oxidase 3 (G3X982; physiological direction left-to-right; experimental; PMID:11562361, PMID:21705476, PMID:23019336); Aox1, Aldehyde oxidase 1 (O54754; physiological direction left-to-right; experimental; PMID:19401776); Aox2, Aldehyde oxidase 2 (Q5SGK3; physiological direction left-to-right; experimental; PMID:15383531)
- Bos taurus (Bovine): AOX1, Aldehyde oxidase 1 (P48034; physiological direction left-to-right; by similarity)
- Cavia porcellus (Guinea pig): AOX1, Aldehyde oxidase 1 (H9TB17; physiological direction left-to-right; by similarity); AOX2, Aldehyde oxidase 2 (H9TB19; physiological direction left-to-right; by similarity)
- Macaca fascicularis (Crab-eating macaque) (Cynomolgus monkey): AOX2, Aldehyde oxidase 2 (C4NYZ3; physiological direction left-to-right; by similarity); AOX1, Aldehyde oxidase 1 (Q5FB27; physiological direction left-to-right; by similarity)
- Oryctolagus cuniculus (Rabbit): AOX1, Aldehyde oxidase 1 (P80456; physiological direction left-to-right; by similarity)
- Rattus norvegicus (Rat): Aox2, Aldehyde oxidase 2 (Q5QE78; physiological direction left-to-right; by similarity); Aox3, Aldehyde oxidase 3 (Q5QE80; physiological direction left-to-right; by similarity); Aox1, Aldehyde oxidase 1 (Q9Z0U5; physiological direction left-to-right; by similarity)

Literature: PMID:28188272

These participants make up RHEA:58960: benzaldehyde + O2 + H2O = benzoate + H2O2 + H(+)
Gene Ontology function: GO:0018488 aryl-aldehyde oxidase activity
Cross-references: MetaCyc RXN-8088
Specific form of: an aromatic aldehyde + O2 + H2O = an aromatic carboxylate + H2O2 + H(+) (RHEA:18569)
